Protoheme biosynthesis in Pseudomonas aeruginosa (strain LESB58)

Class: Porphyrin-containing compound metabolism

Sub-pathway: protoheme from protoporphyrin-IX
Step 1 of 1: Ferrochelatase, gene hemH (PLES_50411), UniProt B7V0K1, EC 4.98.1.1
  heme b + 2 H(+) = protoporphyrin IX + Fe(2+) [RHEA:22584]
  Location: Cytoplasm
  Evidence for the pathway: by sequence model
